Organism: Homo sapiens

Regulation collected from pathway and interaction resources:
MYC (Myc proto-oncogene protein) inhibits [this gene product] [SPIKE; PMID 17093053]
hsa-miR-15a-5p targets the mRNA of [this gene product] [miRecords; PMID 18362358]
hsa-miR-16 targets the mRNA of [this gene product] [miRecords; PMID 18362358]

Intercellular roles and location: cell surface, receptor, transmembrane, transporter

Target: NIPAL2
Identifier: Q9H841
Protein name: NIPA-like protein 2